Reaction: malonyl-CoA + H(+) + Flavonol 3-O-beta-D-glucoside = CoA + Flavonol 3-O-(6-O-malonyl-beta-D-glucoside)
Mass and charge balanced.
Compounds:
- malonyl-CoA (MNXM1106093; chebi:57384), C24H33N7O19P3S, charge -5, SMILES CC(C)(COP(=O)([O-])OP(=O)([O-])OC[C@H]1O[C@@H](N2C=NC3=C2N=CN=C3N)[C@H](O)[C@@H]1OP(=O)([O-])[O-])[C@@H](O)C(=O)NCCC(=O)NCCSC(=O)CC(=O)[O-]
- H(+) (MNXM1; mnx:PROTON), H, charge 1, SMILES [H+]
- Flavonol 3-O-beta-D-glucoside (MNXM728228; keggC:C03946), C21H20O8, charge 0, SMILES O=C1C2=CC=CC=C2OC(C2=CC=CC=C2)=C1O[C@@H]1O[C@H](CO)[C@@H](O)[C@H](O)[C@H]1O
- CoA (MNXM727276; chebi:57287), C21H32N7O16P3S, charge -4, SMILES CC(C)(COP(=O)([O-])OP(=O)([O-])OC[C@H]1O[C@@H](N2C=NC3=C2N=CN=C3N)[C@H](O)[C@@H]1OP(=O)([O-])[O-])[C@@H](O)C(=O)NCCC(=O)NCCS
- Flavonol 3-O-(6-O-malonyl-beta-D-glucoside) (MNXM737478; keggC:C04385), C24H22O11, charge 0, SMILES O=C(O)CC(=O)OC[C@H]1O[C@@H](OC2=C(C3=CC=CC=C3)OC3=CC=CC=C3C2=O)[C@H](O)[C@@H](O)[C@@H]1O

The same reaction in each source database:
- KEGG: Malonyl-CoA + Flavonol 3-O-beta-D-glucoside <=> CoA + Flavonol 3-O-(6-O-malonyl-beta-D-glucoside)
- ModelSEED: Malonyl-CoA + Flavonol 3-O-D-glucoside = CoA + Flavonol 3-O-(6-O-malonyl-beta-D-glucoside)

Names: malonyl-CoA:flavonol-3-O-beta-D-glucoside malonyltransferase; Malonyl-CoA:flavonol-3-O-beta-D-glucoside malonyltransferase; R04356; flavonol-3-O-beta-glucoside O-malonyltransferase
EC numbers: 2.3.1.116 (flavonol-3-O-beta-glucoside O-malonyltransferase)
Source identifiers: KEGG R04356, ModelSEED rxn03027
MetaNetX MNXR108837
